Galactose metabolism in Saccharomyces cerevisiae
Subsystem of OptFlux repository model iMH805_775, a genome-scale metabolic model of Saccharomyces cerevisiae. It holds 20 reactions.

1. alpha-D-glucoside glucohydrase, EC 3.2.1.20
   Melibiose + H2O <-> D-Galactose + D-Glucose  (cytoplasm)

2. Epimelibiose galactohydrolase
   Epimelibiose + H2O <-> D-Galactose + D-Mannose  (cytoplasm)

3. 1-alpha-D-Galactosyl-myo-inositol galactohydrolase
   1-alpha-D-Galactosyl-myo-inositol + H2O <-> D-Galactose + myo-Inositol  (cytoplasm)

4. galactokinase, EC 2.7.1.6
   ATP + D-Galactose <-> ADP + alpha-D-Galactose 1-phosphate + H+  (cytoplasm)

5. galactose-1-phosphate uridylyltransferase, EC 2.7.7.12
   alpha-D-Galactose 1-phosphate + H+ + UTP <-> Diphosphate + UDPgalactose  (cytoplasm)

6. UDPglucose 4-epimerase, EC 5.1.3.2
   UDPglucose <-> UDPgalactose  (cytoplasm)

7. UDPglucose--hexose-1-phosphate uridylyltransferase, EC 2.7.7.12
   alpha-D-Galactose 1-phosphate + UDPglucose <-> D-Glucose 1-phosphate + UDPgalactose  (cytoplasm)

8. UTP-glucose-1-phosphate uridylyltransferase, EC 2.7.7.9
   D-Glucose 1-phosphate + H+ + UTP <-> Diphosphate + UDPglucose  (cytoplasm)

9. UTP-glucose-1-phosphate uridylyltransferase, EC 2.7.7.9
   D-Glucose 1-phosphate + H+ + UTP <-> Diphosphate + UDPglucose  (cytoplasm)

10. a-galactosidase (melibiose)
   H2O + Melibiose <-> D-Galactose + D-Glucose  (cytoplasm)

11. Galactosylglycerol galactohydrolase
   Galactosylglycerol + H2O <-> D-Galactose + Glycerol  (cytoplasm)

12. Melibiitol galactohydrolase
   H2O + melibiitol <-> D-Galactose + D-Sorbitol  (cytoplasm)

13. Raffinose galactohydrolase
   H2O + Raffinose <-> D-Galactose + Sucrose  (cytoplasm)

14. alpha-glucosidase, EC 3.2.1.20
   H2O + Maltose <-> 2 D-Glucose  (cytoplasm)

15. alpha-glucosidase, EC 3.2.1.20
   H2O + Maltose <-> 2 D-Glucose  (cytoplasm)

16. alpha-glucosidase, EC 3.2.1.20
   H2O + Maltose <-> 2 D-Glucose  (cytoplasm)

17. alpha-glucosidase
   H2O + Maltose <-> 2 D-Glucose  (cytoplasm)

18. alpha-glucosidase, EC 3.2.1.20
   H2O + Maltose <-> 2 D-Glucose  (cytoplasm)

19. alpha-glucosidase, EC 3.2.1.20
   H2O + Maltose <-> 2 D-Glucose  (cytoplasm)

20. alpha-glucosidase, EC 3.2.1.20
   H2O + Maltose <-> 2 D-Glucose  (cytoplasm)